MNXR136874: d-lactate dehydrogenase, fad

Reaction: FADH2 (MNXM1105762) + 2 H(+) (MNXM1) + pyruvate (MNXM23) = FAD (MNXM1364149) + (R)-lactate (MNXM1371362)
Mass and charge balanced.

The same reaction in each source database:
- Rhea 82479: (R)-lactate + FAD + H(+) = FADH2 + pyruvate
- ModelSEED rxn12293 (d-lactate dehydrogenase, fad; DLACTDEHYDROGFAD-RXN): FAD + D-Lactate = Pyruvate + FADH2
